allantoin degradation IV (anaerobic)

9 reactions in ModelSEED biochemistry, ordered through shared intermediates.

1. ATP:carbamate phosphotransferase (rxn01016): ATP + Carbamate <=> ADP + Carbamoylphosphate. EC 2.7.2.2; dG'0 2.0 +/- 0.3 kcal/mol (openTECR)
2. Carbamoyl-phosphate:oxamate carbamoyltransferase (rxn02104): Carbamoylphosphate + Oxamate <=> Phosphate + Oxalurate. EC 2.1.3.5
3. (S)-Ureidoglycolate:NAD+ oxidoreductase (rxn02102): NADH + H+ + Oxalurate => NAD + Ureidoglycolate. EC 1.1.1.154, 1.1.1.350
4. (S)-ureidoglycolate:NAD(P)+ oxidoreductase (rxn20672): Ureidoglycolate + NAD-P-OR-NOP <=> H+ + Oxalurate + NADH-P-OR-NOP. EC 1.1.1.154
5. (S)-Ureidoglycolate:NADP+ oxidoreductase (rxn02103): NADPH + H+ + Oxalurate => NADP + Ureidoglycolate. EC 1.1.1.154
6. carbamate hydro-lyase (rxn05064): 2 H+ + Carbamate => CO2 + NH3. EC 3.5.1.110, 4.2.1.104; dG'0 3.5 +/- 1.0 kcal/mol (Group contribution)
7. (S)(+)-Allantoin amidohydrolase (rxn15334): H2O + (S)(+)-Allantoin <=> H+ + Allantoate. EC 3.5.2.5
8. allantoate amidinohydrolase (decarboxylating) (rxn01747): H2O + 2 H+ + Allantoate => CO2 + NH3 + Ureidoglycine. EC 3.5.3.9
9. Ureidoglycine aminohydrolase (rxn03842): H2O + Ureidoglycine => NH3 + Ureidoglycolate. EC 3.5.3.-, 3.5.3.26

Classes: Allantoin Degradation; Amine and Polyamine Degradation; Degradation/Utilization/Assimilation

Contains: allantoin degradation to ureidoglycolate II (ammonia producing)